Relations of Homo sapiens BTN1A1 in Comparative Toxicogenomics Database, through Pathway Commons
This database curates links between chemicals and genes. Its gene-to-gene pairs are inferred by rule, often only because both genes are linked to the same chemical, so the cited papers may not show a direct effect.

BTN1A1 is affected by Arsenic [PMID 25304211]; CGP 52608 [PMID 28238834]; Resveratrol [PMID 23557933]; arsenite(3-) [PMID 23974009]; bisphenol A [PMID 31601247]; fulvestrant [PMID 31601247]; glycidyl methacrylate [PMID 36641056].
BTN1A1 is in a complex with RORA.